iLJ478: Trehalose Metabolism
Organism: Thermotoga maritima MSB8
1 reaction.

- H2O + Trehalose -> 2 D-Glucose in the cytosol. Alpha,alpha-trehalase (EC 3.2.1.28), no gene assigned.